The CRL5(ASB9) complex mediates ubiquitination and degradation of CKB (Human).
GO-CAM causal activity model. Organism: Homo sapiens.

Activities:
1. NEDD8 ligase activity, enabled by RNF7 [direct assay: PMID 19250909]
   input: CUL5 [PMID 19250909]
   part of: protein neddylation [PMID 19250909]
   provides input for step 2 (ARIH2 ubiquitin protein ligase activity)

2. ubiquitin protein ligase activity, enabled by ARIH2 [direct assay: PMID 33268465]
   input: CKB [PMID 33268465]
   part of: proteasome-mediated ubiquitin-dependent protein catabolic process [PMID 33268465]
   directly positively regulates (+) step 5 (RNF7 ubiquitin protein ligase activity)

3. ubiquitin ligase complex scaffold activity, enabled by CUL5 [direct assay: PMID 33268465]
   part of: proteasome-mediated ubiquitin-dependent protein catabolic process [PMID 33268465]
   directly positively regulates (+) step 4 (ASB9 ubiquitin-like ligase-substrate adaptor activity)

4. ubiquitin-like ligase-substrate adaptor activity, enabled by ASB9 [direct assay: PMID 33268465]
   input: CKB [PMID 33268465]
   part of: proteasome-mediated ubiquitin-dependent protein catabolic process [PMID 33268465]
   provides input for step 5 (RNF7 ubiquitin protein ligase activity)

5. ubiquitin protein ligase activity, enabled by RNF7 [direct assay: PMID 33268465]
   input: CKB [PMID 33268465]
   part of: proteasome-mediated ubiquitin-dependent protein catabolic process [PMID 33268465]
   directly negatively regulates (-) step 6 (CKB creatine kinase activity) [direct assay: PMID 33268465]

6. creatine kinase activity, enabled by CKB [direct assay: PMID 8186255]
   part of: phosphocreatine biosynthetic process [PMID 8186255]

Gene products: ARIH2, ASB9, CKB, CUL5, RNF7